NADH-cytochrome b5 reductase 1 (CBR1, YIL043C, UniProt P38626); also called Microsomal cytochrome b reductase, P35

Organism: Saccharomyces cerevisiae S288C
EC: 1.6.2.2
Location: Endoplasmic reticulum membrane; Single-pass membrane protein. Mitochondrion outer membrane; Single-pass membrane protein (Potential)
General function: Involved in oxidoreductase activity
Specific function: Electron donor reductase for cytochrome b5. The cytochrome b5/NADH cytochrome b5 reductase electron transfer system supports the catalytic activity of several sterol biosynthetic enzymes. Plays a role in bud morphology

Pathways:
Amino sugar and nucleotide sugar metabolism (PW002413); Amino sugar and nucleotide sugar metabolism (ec00520)

Metabolites:
NAD; NADH; NAD(+); ergosta-5,7,24(28)-trien-3beta-ol; ergosta-5,7,22,24(28)-tetraen-3beta-ol; hydron; water; oxygen

Gene Ontology:
Function: oxidoreductase activity; catalytic activity
Process: oxidation reduction; metabolic process

References:
PMID 8307010, PMID 9169870, PMID 6442167, PMID 10622712, PMID 12748633, PMID 14562095, PMID 14562106, PMID 15905473, PMID 16407407, PMID 17895367